Drug: Sichuan-pepper
KEGG drug D09163
Also called: Zanthoxylum schinifolium fruit

## Properties
* Source: Zanthoxylum schinifolium

## Efficacy
* Diuretic, Stomachic

## Classification
* Risk category of Japanese OTC drugs > Third-class OTC drugs > Crude drugs > Sichuan-pepper
* Risk category of Japanese OTC drugs > Third-class OTC drugs > Crude drugs > Sichuan-pepper fruit
* Risk category of Japanese OTC drugs > Third-class OTC drugs > Crude drugs > Xanthoxylum (Zanthoxylum)
* Traditional Chinese Medicine in Japan > Crude drugs > Drugs for external use > Drugs for external use
* Crude drugs > Dicot plants: rosids > Rutaceae (rue family)

## Comment
* Rutaceae (rue family) Zanthoxylum schinifolium fruit

## Cross-references
* PubChem: 96025843
